A biosynthetic gene cluster
Organism: Streptomyces narbonensis (NCBI taxon 67333)
Biosynthetic class: saccharide
Locus: AF521878.1
Annotation: completeness unknown, quality questionable.

Genes, in cluster order
- nbmA (AAM88350.1; 175 aa, + strand): NbmA. predicted role: biosynthetic, additional; domain order Thioesterase
- nbmB (AAM88351.1; 281 aa, + strand): NbmB. predicted role: biosynthetic, additional; domain order Thioesterase
- nbmC (AAM88352.1; 448 aa, + strand): NbmC. predicted role: biosynthetic, additional; domains p450
- nbmD (AAM88353.1; 426 aa, + strand): NbmD. predicted role: biosynthetic, additional; domains MGT
- nbmE (AAM88354.1; 237 aa, + strand): NbmE. predicted role: biosynthetic, additional
- nbmF (AAM88355.1; 838 aa, + strand): NbmF
- nbmG (AAM88356.1; 379 aa, - strand): NbmG. predicted role: biosynthetic, additional; domain order Aminotran_1_2
- nbmH (AAM88357.1; 344 aa, - strand): NbmH. predicted role: biosynthetic, additional; domain order NAD_binding_4
- nbmI (AAM88358.1; 292 aa, - strand): NbmI. predicted role: biosynthetic, additional; domains NTP_transf_3
- nbmJ (AAM88359.1; 485 aa, - strand): NbmJ
- nbmK (AAM88360.1; 415 aa, - strand): NbmK. predicted role: biosynthetic, additional; domain order Aminotran_1_2
- nbmL (AAM88361.1; 102 aa, + strand): truncated NbmL
- nbmM (AAM88362.1; 945 aa, + strand): NbmM. predicted role: regulatory

References: PMID 9770448

This cluster makes desosamine (MIBiG BGC0000899).

Compounds
- desosamine: C8H17NO3, 175.1208 Da; SMILES CC1CC(C(C(O1)O)O)N(C)C; database ids pubchem:419813